Target: KHNYN
Organism: Homo sapiens
Identifier: O15037
Protein name: Protein KHNYN

Regulation collected from pathway and interaction resources:
- HIF1A (Hypoxia-inducible factor 1-alpha) regulates transcription of KHNYN [HTRIdb; PMID 19828020]
- Binding partners, no direction known: NEDD8 [HINT, IntAct; PMID 30659753, 30857167]

Intercellular roles and location: intracellular